Organism: Homo sapiens
Source: PhosphoSitePlus regulatory sites

Modified sites with a known effect (1):
- T158 phosphorylation: RVETVSQtLRKKNKQ | process: cytoskeletal reorganization | note: spine development | PMID 25456499

Protein: ARHGAP18 (Rho GTPase activating protein 18)
Protein type: GAP; GAP, Rac/Rho
UniProt: Q8N392
